APOA1: pathway-derived functional interactions
Reactome functional interaction network. Organism: Homo sapiens.

- APOA1 acts on [activation, same complex, shared input] LCAT.
- APOA1 acts on and is acted on by [activation, catalysis, same complex, shared input] FAM20C.
- APOA1 is acted on by [activation, same complex, shared input] APOC2.
- APOA1 is acted on by [activation] APOA5, FAM20A, MTTP, P4HB, PLTP, SAR1B.
- APOA1 is acted on by [catalysis] BMP1, GPIHBP1, LDLR, LPL, LRP1, LRP2, LRP8.
- APOA1 is acted on by [expression control] EGR1, EP300, ESR1, HNF4A, PPARA, PPARD, PPARG, RXRA, SP3.
- APOA1 is functionally linked, without direction, to [same complex, shared input] ABCA1, AGRN, AMN, APOA2, APOA4, APOB, APOE, CD36, CETP, CUBN, GPC1, GPC2, GPC3, GPC4, GPC5, GPC6, HBA1, HBB, HDLBP, HSPG2, MSR1, SCARB1, SDC1, SDC2, SDC3, SDC4.
- APOA1 is functionally linked, without direction, to [same complex] ABCA7, APOL1, HPR.
- APOA1 is inhibited by (-) [inhibition, same complex, shared input] APOC3.
- APOA1 is inhibited by (-) [inhibition] A2M.